Category: secreted
Organism: Homo sapiens
Source: UniProt_location, locational category of intercellular communication

Members (2016):
, 2, A1BG, A2M, A2ML1, AADACL2, ABCB6, ABHD15, ABHD18, ABI3BP, ABO, ACAN, ACE2, ACHE, ACP3, ACP7, ACRBP, ADA2, ADAM12, ADAM23, ADAM28, ADAM9, ADAMDEC1, ADAMTS1, ADAMTS10, ADAMTS12, ADAMTS13, ADAMTS14, ADAMTS15, ADAMTS16, ADAMTS17, ADAMTS18, ADAMTS19, ADAMTS2, ADAMTS20, ADAMTS3, ADAMTS4, ADAMTS5, ADAMTS6, ADAMTS7, ADAMTS8, ADAMTS9, ADAMTSL1, ADAMTSL2, ADAMTSL3, ADAMTSL4, ADAMTSL5, ADCYAP1, ADGRB1, ADGRB2
ADGRE3, ADGRE4P, ADGRE5, ADGRF1, ADIPOQ, ADISSP, ADM, ADM2, ADM5, ADPGK, AEBP1, AFM, AFP, AGGF1, AGR2, AGRN, AGRP, AGT, AHSG, AIMP1, AKR1B10, ALB, ALKAL1, ALKAL2, AMBN, AMBP, AMELX, AMELY, AMH, AMN, AMTN, AMY1A, AMY1B, AMY1C, AMY2A, AMY2B, ANG, ANGPT1, ANGPT2, ANGPT4, ANGPTL1, ANGPTL2, ANGPTL3, ANGPTL4, ANGPTL5, ANGPTL6, ANGPTL7, ANGPTL8, ANOS1, ANXA1
ANXA2, ANXA2P2, AOAH, AOC1, APCS, APELA, APLN, APOA1, APOA2, APOA4, APOA5, APOB, APOC1, APOC2, APOC3, APOC4, APOD, APOE, APOF, APOH, APOL1, APOL4, APOM, APOO, ARSF, ARSI, ARSJ, ARSK, ART5, ARTN, ASAH1, ASAH2, ASGR1, ASIP, ASPN, ATRN, AVP, AZGP1, B2M, B3GAT1, B4GALT4, BAG6, BAGE, BAGE2, BAGE3, BAGE4, BAGE5, BCAN, BCHE, BDNF
BGLAP, BGN, BMP1, BMP10, BMP15, BMP2, BMP3, BMP4, BMP5, BMP6, BMP7, BMP8A, BMP8B, BMPER, BPI, BPIFA1, BPIFA2, BPIFA3, BPIFA4P, BPIFB1, BPIFB2, BPIFB3, BPIFB4, BPIFB6, BPIFC, BRINP2, BRINP3, BSPH1, BTBD17, BTC, BTD, BTN1A1, C14orf93, C15orf61, C16orf89, C17orf67, C17orf99, C1QA, C1QB, C1QBP, C1QC, C1QL1, C1QL2, C1QL3, C1QL4, C1QTNF1, C1QTNF12, C1QTNF2, C1QTNF3, C1QTNF4
C1QTNF5, C1QTNF6, C1QTNF7, C1QTNF8, C1QTNF9, C1QTNF9B, C1R, C1RL, C1S, C1orf54, C2, C2orf66, C3, C3orf33, C4A, C4B, C4BPA, C4BPB, C5, C5orf46, C6, C6orf120, C6orf15, C7, C8A, C8B, C8G, C9, C9orf72, CA11, CA6, CALCA, CALCB, CALR, CALU, CAMP, CARTPT, CASP4, CASP7, CBLIF, CBLN1, CBLN2, CBLN3, CBLN4, CCBE1, CCDC126, CCDC134, CCDC3, CCDC80, CCER2
CCK, CCL1, CCL11, CCL13, CCL14, CCL15, CCL16, CCL17, CCL18, CCL19, CCL2, CCL20, CCL21, CCL22, CCL23, CCL24, CCL25, CCL26, CCL27, CCL28, CCL3, CCL3L1, CCL4, CCL4L1, CCL5, CCL7, CCL8, CCN1, CCN2, CCN3, CCN4, CCN5, CCN6, CD14, CD163, CD163L1, CD164, CD177, CD200R1, CD209, CD300H, CD300LD-AS1, CD40, CD44, CD48, CD55, CD59, CD5L, CD63, CD74
CD9, CD99L2, CDNF, CDSN, CEACAM16, CECR9, CEL, CELA1, CELA2A, CELA2B, CELF2-AS1, CEMIP, CER1, CES1P1, CES4A, CES5A, CETP, CFB, CFC1, CFC1B, CFD, CFH, CFHR1, CFHR2, CFHR3, CFHR4, CFHR5, CFI, CFP, CGA, CGB1, CGB2, CGB7, CGB8, CGREF1, CHAD, CHADL, CHGA, CHGB, CHI3L1, CHI3L2, CHIA, CHID1, CHIT1, CHLSN, CHRD, CHRDL1, CHRDL2, CHST9, CHSY1
CILP, CILP2, CIROZ, CKLF, CLCA1, CLCA4, CLCF1, CLEC11A, CLEC18A, CLEC18B, CLEC18C, CLEC19A, CLEC3A, CLEC3B, CLEC4M, CLIC3, CLPS, CLPSL1, CLPSL2, CLU, CLUL1, CMA1, CNDP1, CNMD, CNPY4, CNTN4, CNTNAP3, COCH, COL10A1, COL11A1, COL11A2, COL12A1, COL14A1, COL15A1, COL16A1, COL18A1, COL19A1, COL1A1, COL1A2, COL20A1, COL21A1, COL22A1, COL24A1, COL26A1, COL27A1, COL28A1, COL2A1, COL3A1, COL4A1, COL4A2
COL4A3, COL4A4, COL4A5, COL4A6, COL5A1, COL5A2, COL5A3, COL6A1, COL6A2, COL6A3, COL6A5, COL6A6, COL7A1, COL8A1, COL8A2, COL9A1, COL9A2, COL9A3, COLEC10, COLEC11, COMP, CORT, CP, CPA1, CPA2, CPA4, CPA5, CPA6, CPAMD8, CPB1, CPB2, CPE, CPN1, CPN2, CPQ, CPXM1, CPXM2, CPZ, CR1L, CRB1, CREG1, CREG2, CRH, CRHBP, CRIM1, CRIPTO, CRISP2, CRISP3, CRISPLD1, CRISPLD2
CRLF1, CRLF2, CRP, CRTAC1, CRTAP, CRYAB, CSF1, CSF2, CSF2RA, CSF3, CSF3R, CSH1, CSH2, CSHL1, CSN1S1, CSN2, CSN3, CSPG5, CST1, CST11, CST2, CST3, CST4, CST5, CST6, CST7, CST8, CST9, CST9L, CST9LP1, CSTL1, CTF1, CTHRC1, CTRB1, CTRB2, CTSB, CTSD, CTSG, CTSK, CTSL, CTSS, CX3CL1, CXCL1, CXCL10, CXCL11, CXCL12, CXCL13, CXCL14, CXCL16, CXCL17
CXCL2, CXCL3, CXCL5, CXCL6, CXCL8, CXCL9, CYB5D2, CYTL1, DAG1, DAND5, DAO, DBH, DCD, DCN, DDR1, DEFA1B, DEFA3, DEFA4, DEFA5, DEFA6, DEFB1, DEFB103B, DEFB104A, DEFB105A, DEFB106B, DEFB107B, DEFB108A, DEFB108B, DEFB109B, DEFB109C, DEFB109D, DEFB110, DEFB112, DEFB113, DEFB114, DEFB115, DEFB116, DEFB118, DEFB119, DEFB121, DEFB123, DEFB124, DEFB125, DEFB126, DEFB127, DEFB128, DEFB129, DEFB130A, DEFB130B, DEFB131A
DEFB131B, DEFB132, DEFB133, DEFB134, DEFB135, DEFB136, DEFB4A, DHH, DHRS11, DHRS13, DHRS4L2, DHRSX, DIPK2A, DIPK2B, DKK1, DKK2, DKK3, DKK4, DKKL1, DMBT1, DMKN, DMP1, DNASE1, DNASE1L2, DNASE1L3, DPP4, DPP7, DPT, DRAXIN, DSCAM, DSPP, EBI3, ECM1, ECM2, ECRG4, EDDM13, EDDM3A, EDDM3B, EDIL3, EDN1, EDN2, EDN3, EFEMP1, EFEMP2, EFNA4, EGFL6, EGFL7, EGFL8, EGFLAM, ELN
ELSPBP1, EMC10, EMID1, EMILIN1, EMILIN2, EMILIN3, ENAM, ENDOD1, ENDOU, ENHO, ENOX1, ENOX2, ENPP2, ENPP3, ENPP5, ENTPD5, ENTPD6, EPCIP, EPDR1, EPGN, EPHA10, EPHA3, EPHB6, EPO, EPOR, EPPIN, EPYC, ERBB3, EREG, ERFE, ERO1A, ERVH48-1, ESM1, EXOC3-AS1, EXT2, EXTL2, EYS, F10, F11, F12, F13A1, F13B, F2, F3, F5, F7, F8, F9, FABP5, FAM180A
FAM180B, FAM20A, FAM20C, FAM237A, FAM237B, FAM24A, FAM24B, FAM3A, FAM3B, FAM3C, FAM3D, FAS, FBLN1, FBLN2, FBLN5, FBLN7, FBN1, FBN2, FBN3, FBXO45, FCAR, FCER2, FCGBP, FCGR3A, FCGR3B, FCN1, FCN2, FCN3, FDCSP, FETUB, FGA, FGB, FGF1, FGF10, FGF16, FGF17, FGF18, FGF19, FGF2, FGF20, FGF21, FGF22, FGF23, FGF3, FGF4, FGF5, FGF6, FGF7, FGF8, FGF9
FGFBP1, FGFBP2, FGFBP3, FGG, FGL1, FGL2, FIBIN, FJX1, FKRP, FLRT1, FLRT2, FLRT3, FLT3LG, FMOD, FN1, FNDC1, FNDC4, FNDC7, FOLR1, FOLR2, FOLR3, FREM1, FREM3, FRZB, FSHB, FST, FSTL1, FSTL3, FSTL4, FSTL5, FUCA2, FURIN, FUT6, GAL, GALNT1, GALNT2, GALP, GARS1, GAS6, GASK1A, GAST, GATD1, GBP1, GC, GCG, GDF1, GDF10, GDF11, GDF15, GDF2
GDF3, GDF5, GDF6, GDF7, GDF9, GDNF, GFER, GFOD1, GFOD2, GFRA4, GGH, GH1, GH2, GHRH, GHRL, GIP, GKN1, GKN2, GKN3P, GLB1L, GLB1L2, GLIPR1L1, GLT1D1, GNAS, GNLY, GNPTG, GNRH1, GNRH2, GP2, GPC2, GPC4, GPC5, GPC6, GPHA2, GPHB5, GPI, GPLD1, GPR15LG, GPX3, GPX5, GPX6, GPX7, GREM1, GREM2, GRN, GRP, GSN, GUCA2A, GUCA2B, GZMA
GZMB, GZMK, GZMM, HABP2, HAMP, HAPLN1, HAPLN2, HAPLN3, HAPLN4, HBEGF, HCG22, HDGF, HEG1, HGFAC, HHIP, HHIPL1, HHIPL2, HHLA1, HILPDA, HLA-G, HMCN1, HMCN2, HMGB1, HMGB2, HMSD, HNRNPA2B1, HP, HPR, HPSE, HPSE2, HPX, HRG, HSD11B1L, HSP90AB1, HSPA1A, HSPB6, HSPG2, HTN1, HTN3, HTRA1, HTRA3, HTRA4, HYAL1, HYAL3, IAPP, IBSP, ICAM4, ICOS, IDE, IFI30
IFI35, IFNA10, IFNA13, IFNA14, IFNA16, IFNA17, IFNA2, IFNA21, IFNA4, IFNA5, IFNA6, IFNA7, IFNA8, IFNAR2, IFNB1, IFNE, IFNG, IFNK, IFNL1, IFNL2, IFNL3, IFNL4, IFNW1, IGF1, IGF2, IGFALS, IGFBP1, IGFBP2, IGFBP3, IGFBP4, IGFBP5, IGFBP6, IGFBP7, IGFBPL1, IGFL1, IGFL2, IGFL3, IGFL4, IGHA1, IGHA2, IGHD, IGHD1-1, IGHE, IGHG1, IGHG2, IGHG3, IGHG4, IGHJ1, IGHM, IGHV1-18
IGHV1-2, IGHV1-24, IGHV1-3, IGHV1-38-4, IGHV1-45, IGHV1-46, IGHV1-58, IGHV1-69, IGHV1-69-2, IGHV1-69D, IGHV1-8, IGHV2-26, IGHV2-5, IGHV2-70, IGHV2-70D, IGHV3-11, IGHV3-13, IGHV3-15, IGHV3-16, IGHV3-20, IGHV3-21, IGHV3-23, IGHV3-30, IGHV3-30-3, IGHV3-30-5, IGHV3-33, IGHV3-35, IGHV3-38, IGHV3-38-3, IGHV3-43, IGHV3-43D, IGHV3-48, IGHV3-49, IGHV3-53, IGHV3-64, IGHV3-64D, IGHV3-66, IGHV3-7, IGHV3-72, IGHV3-73, IGHV3-74, IGHV3-9, IGHV4-28, IGHV4-30-2, IGHV4-30-4, IGHV4-31, IGHV4-34, IGHV4-38-2, IGHV4-39, IGHV4-4
IGHV4-59, IGHV4-61, IGHV5-10-1, IGHV5-51, IGHV6-1, IGHV7-4-1, IGHV7-81, IGHV8-51-1, IGIP, IGKC, IGKJ1, IGKV1-12, IGKV1-13, IGKV1-16, IGKV1-17, IGKV1-27, IGKV1-33, IGKV1-37, IGKV1-39, IGKV1-5, IGKV1-6, IGKV1-8, IGKV1-9, IGKV1D-12, IGKV1D-13, IGKV1D-16, IGKV1D-17, IGKV1D-33, IGKV1D-37, IGKV1D-39, IGKV1D-42, IGKV1D-43, IGKV1D-8, IGKV2-24, IGKV2-28, IGKV2-29, IGKV2-30, IGKV2-40, IGKV2D-24, IGKV2D-26, IGKV2D-28, IGKV2D-29, IGKV2D-30, IGKV2D-40, IGKV3-11, IGKV3-15, IGKV3-20, IGKV3-7, IGKV3D-11, IGKV3D-15
IGKV3D-20, IGKV3D-7, IGKV4-1, IGKV5-2, IGKV6-21, IGKV6D-21, IGKV6D-41, IGLC1, IGLC2, IGLC3, IGLC6, IGLC7, IGLJ1, IGLL1, IGLL5, IGLON5, IGLV1-36, IGLV1-40, IGLV1-44, IGLV1-47, IGLV1-50, IGLV1-51, IGLV10-54, IGLV11-55, IGLV2-11, IGLV2-14, IGLV2-18, IGLV2-23, IGLV2-33, IGLV2-8, IGLV3-1, IGLV3-10, IGLV3-12, IGLV3-16, IGLV3-19, IGLV3-21, IGLV3-22, IGLV3-25, IGLV3-27, IGLV3-32, IGLV3-9, IGLV4-3, IGLV4-60, IGLV4-69, IGLV5-37, IGLV5-39, IGLV5-45, IGLV5-48, IGLV5-52, IGLV6-57
IGLV7-43, IGLV7-46, IGLV8-61, IGLV9-49, IGSF1, IGSF10, IL10, IL11, IL11RA, IL12A, IL12B, IL13, IL15, IL16, IL17A, IL17B, IL17C, IL17D, IL17F, IL17RA, IL17RB, IL17RE, IL17REL, IL18, IL18BP, IL19, IL1A, IL1B, IL1F10, IL1R1, IL1R2, IL1RAP, IL1RL1, IL1RN, IL2, IL20, IL21, IL22, IL22RA2, IL23A, IL24, IL25, IL26, IL27, IL3, IL31, IL32, IL33, IL34, IL36A
IL36B, IL36G, IL36RN, IL37, IL4, IL4I1, IL4R, IL5, IL6, IL6R, IL6ST, IL7, IL7R, IL9, IL9R, IMPG1, IMPG2, INHA, INHBA, INHBB, INHBC, INHBE, INS, INSL3, INSL4, INSL5, INSL6, IRX2-DT, ISG15, ISLR, ISM1, ISM2, ITFG1, ITGBL1, ITIH1, ITIH2, ITIH3, ITIH4, ITIH5, ITIH6, ITLN1, ITLN2, IZUMO4, JCHAIN, KARS1, KAZALD1, KCNJ5-AS1, KCP, KERA, KIR3DX1
KIRREL3, KISS1, KITLG, KLK10, KLK11, KLK12, KLK13, KLK14, KLK15, KLK3, KLK4, KLK5, KLK6, KLK7, KLK8, KLK9, KLKB1, KNG1, KRT10, KRTDAP, LACRT, LAD1, LAG3, LAIR2, LALBA, LAMA1, LAMA2, LAMA3, LAMA4, LAMA5, LAMB1, LAMB2, LAMB3, LAMB4, LAMC1, LAMC2, LAMC3, LAS2, LBP, LCAT, LCN1, LCN10, LCN12, LCN15, LCN1P1, LCN2, LCN6, LCN8, LCN9, LEAP2
LECT2, LEFTY1, LEFTY2, LEG1, LEP, LEPR, LGALS1, LGALS3, LGALS3BP, LGALS7B, LGALS9, LGI1, LGI2, LGI3, LGI4, LHB, LIF, LIFR, LILRA2, LILRA3, LILRA5, LILRB1, LINC00305, LINC03122, LIPC, LIPF, LIPG, LIPH, LIPI, LIPK, LIPM, LIPN, LLCFC1, LOX, LOXL1, LOXL2, LOXL3, LOXL4, LPAL2, LPL, LPO, LRG1, LRP8, LRRC17, LTA, LTBP1, LTBP2, LTBP3, LTBP4, LTF
LUM, LUZP2, LY6G5B, LY6G5C, LY6K, LY86, LY96, LYG1, LYG2, LYPD6, LYPD8, LYZ, LYZL1, LYZL2, LYZL4, LYZL6, MAMDC2, MAN2B2, MANF, MAPT, MASP1, MASP2, MATN1, MATN2, MATN3, MATN4, MBL2, MDK, MEGF6, MENT, MEP1B, MEPE, MET, METRN, METRNL, METTL24, MFAP2, MFAP4, MFAP5, MFGE8, MGP, MIA, MIF, MINPP1, MLN, MMEL1, MMP1, MMP10, MMP11, MMP12
MMP13, MMP17, MMP19, MMP2, MMP20, MMP21, MMP25, MMP26, MMP28, MMP3, MMP7, MMP8, MMP9, MMRN1, MMRN2, MSLN, MSMB, MSMP, MST1, MST1L, MSTN, MT-RNR1, MT-RNR2, MTRNR2L1, MTRNR2L10, MTRNR2L11, MTRNR2L12, MTRNR2L13, MTRNR2L2, MTRNR2L3, MTRNR2L4, MTRNR2L5, MTRNR2L6, MTRNR2L7, MTRNR2L8, MTRNR2L9, MUC13, MUC15, MUC16, MUC17, MUC19, MUC2, MUC20, MUC3A, MUC5AC, MUC5B, MUC6, MUC7, MUCL1, MUSTN1
MXRA5, MYDGF, MYOC, MZB1, NAMPT, NAPSA, NAXE, NBL1, NCAM1, NCAN, NDFIP1, NDNF, NDP, NELL1, NELL2, NENF, NGF, NGRN, NHLRC3, NICOL1, NID1, NID2, NINJ1, NLRP3, NMB, NMI, NMS, NMU, NODAL, NOG, NOTCH2NLA, NOTCH2NLB, NOTCH2NLC, NOTUM, NPB, NPC2, NPFF, NPIPB15, NPIPB7, NPNT, NPPA, NPPB, NPPC, NPS, NPTX1, NPTX2, NPVF, NPW, NPY, NRCAM
NRP1, NRP2, NRTN, NSUN2, NTF3, NTF4, NTN1, NTN3, NTN4, NTN5, NTS, NUCB1, NUCB2, NXPE1, NXPE3, NXPE4, NXPH1, NXPH2, NXPH3, NXPH4, NYX, OAS1, OBP2A, OBP2B, OC90, ODAM, ODAPH, OGN, OLFM1, OLFM2, OLFM3, OLFM4, OLFML1, OLFML2A, OLFML2B, OLFML3, OLR1, OMD, OOSP1, OOSP2, OOSP3, OOSP4A, OOSP4B, OPRPN, OPTC, ORM1, ORM2, OSCAR, OSM, OSTN
OTOA, OTOG, OTOGL, OTOL1, OTOR, OTOS, OVCH1, OVCH2, OVOS1, OXT, P3H1, PAEP, PAMR1, PAPLN, PAPPA, PAPPA2, PATE1, PATE2, PATE3, PATE4, PCDHA1, PCDHA10, PCDHA6, PCOLCE, PCOLCE2, PCSK1N, PCSK2, PCSK5, PCSK6, PCSK9, PCYOX1L, PDCD1LG2, PDCD6IP, PDGFA, PDGFB, PDGFC, PDGFD, PDGFRL, PDYN, PDZD11, PEBP4, PENK, PF4, PF4V1, PGA3, PGA4, PGA5, PGC, PGF, PGLYRP1
PGLYRP2, PGLYRP3, PGLYRP4, PGRMC1, PGRMC2, PI15, PI16, PI3, PIBF1, PIGR, PILRA, PINLYP, PIP, PKD1, PKD1L1-AS1, PKD2, PKDCC, PKHD1, PLA1A, PLA2G10, PLA2G12A, PLA2G12B, PLA2G15, PLA2G1B, PLA2G2A, PLA2G2C, PLA2G2D, PLA2G2E, PLA2G2F, PLA2G3, PLA2G5, PLA2G7, PLA2R1, PLAC1, PLAC9, PLAT, PLAU, PLG, PLGLA, PLGLB1, PLOD3, PLTP, PLXDC1, PLXNB1, PM20D1, PMCH, PMEL, PNLIP, PNLIPRP1, PNLIPRP2
PNLIPRP3, PNOC, PODN, PODNL1, POLGARF, POMC, PON1, PON3, POSTN, PPBP, PPIA, PPT1, PPY, PRADC1, PRAP1, PRB1, PRB2, PRB3, PRB4, PRELP, PRF1, PRG2, PRG4, PRH2, PRL, PRLH, PRLR, PRNT, PROC, PROK1, PROK2, PROS1, PROZ, PRR27, PRR4, PRSS1, PRSS12, PRSS2, PRSS22, PRSS23, PRSS27, PRSS29P, PRSS3, PRSS33, PRSS35, PRSS36, PRSS37, PRSS38, PRSS3P2, PRSS47P
PRSS48, PRSS51, PRSS53, PRSS54, PRSS57, PRSS58, PRSS8, PRTN3, PRXL2A, PSAP, PSAPL1, PSG1, PSG11, PSG2, PSG3, PSG4, PSG5, PSG6, PSG7, PSG8, PSG9, PSORS1C2, PSPN, PTGDS, PTH, PTH2, PTHLH, PTN, PTPRR, PTPRZ1, PTX3, PTX4, PVR, PXDN, PXDNL, PYY, PYY2, PYY3, PZP, QPCT, QRFP, QSOX1, QSOX2, R3HDML, RAET1E, RARRES1, RARRES2, RBAKDN, RBP3, RBP4
REG1A, REG1B, REG3A, REG3G, REG4, RELN, REN, RETN, RETNLB, RLN1, RLN2, RLN3, RNASE1, RNASE10, RNASE11, RNASE12, RNASE13, RNASE3, RNASE4, RNASE6, RNASE7, RNASE8, RNASE9, RNASET2, RNLS, RNPEP, RPTN, RS1, RSPO1, RSPO2, RSPO3, RSPO4, RSPRY1, RTBDN, S100A12, S100A13, S100A4, S100A7, S100A8, S100A9, S100B, SAA1, SAA2, SAA4, SAMD1, SBSN, SBSPON, SCG2, SCG3, SCG5
SCGB1A1, SCGB1C1, SCGB1C2, SCGB1D1, SCGB1D2, SCGB1D4, SCGB2A1, SCGB2A2, SCGB2B2, SCGB3A1, SCGB3A2, SCGN, SCPEP1, SCPPPQ1, SCRG1, SCT, SCUBE1, SCUBE2, SCUBE3, SDC1, SDC4, SDCBP, SDF2, SECTM1, SELENOP, SEMA3A, SEMA3B, SEMA3C, SEMA3D, SEMA3E, SEMA3F, SEMA3G, SEMG1, SEMG2, SERPINA1, SERPINA10, SERPINA11, SERPINA12, SERPINA13P, SERPINA3, SERPINA4, SERPINA5, SERPINA6, SERPINA7, SERPINA9, SERPINB1, SERPINB2, SERPINB5, SERPINC1, SERPINE1
SERPINE2, SERPINE3, SERPINF1, SERPINF2, SERPING1, SERPINI1, SERPINI2, SFN, SFRP1, SFRP2, SFRP4, SFRP5, SFTA2, SFTA3, SFTPA1, SFTPA2, SFTPB, SFTPC, SFTPD, SHBG, SHH, SIGLEC1, SIGLEC10, SIGLEC6, SIRPD, SLIT1, SLIT2, SLIT3, SLITRK1, SLPI, SLURP1, SLURP2, SMIM20, SMOC1, SMOC2, SMPD1, SMPDL3A, SMPDL3B, SMR3A, SMR3B, SNCA, SNED1, SNORC, SOD3, SORL1, SOST, SOSTDC1, SPACA5B, SPACA7, SPAG11A
SPAG11B, SPARC, SPARCL1, SPATA20, SPATA6, SPINK1, SPINK13, SPINK14, SPINK2, SPINK4, SPINK5, SPINK6, SPINK7, SPINK8, SPINK9, SPINT1, SPINT3, SPINT4, SPOCK1, SPOCK2, SPOCK3, SPON1, SPON2, SPP1, SPP2, SPRR2A, SPX, SRGN, SRPX2, SSBP3-AS1, SSC4D, SSC5D, SSPOP, SST, ST3GAL1, ST3GAL2, ST3GAL3, ST3GAL4, ST6GAL1, ST8SIA2, ST8SIA4, STATH, STC1, STC2, STRCP1, SULF1, SULF2, SUSD4, SVBP, SVEP1
TAC1, TAC3, TAC4, TAFA1, TAFA3, TAFA4, TAFA5, TCN1, TCN2, TCTN1, TECTA, TECTB, TEK, TEX101, TF, TFF1, TFF2, TFF3, TFPI, TFPI2, TG, TGFA, TGFB1, TGFB2, TGFB3, TGFBI, TGFBR2, TGFBR3, TGM2, THBS1, THBS4, THEM6, THNSL2, THPO, THSD4, TIMD4, TIMP1, TIMP2, TIMP3, TIMP4, TINAG, TINAGL1, TLL1, TLL2, TMEFF2, TMEM119, TMEM25, TMEM98, TMPRSS11E, TMPRSS13
TMPRSS2, TMPRSS4, TMX1, TNC, TNF, TNFAIP6, TNFRSF11B, TNFRSF18, TNFRSF1A, TNFRSF1B, TNFRSF25, TNFRSF6B, TNFSF10, TNFSF13, TNN, TNR, TNXB, TOR2A, TPSAB1, TPSB2, TPSD1, TREM2, TREML4, TRH, TSHB, TSKU, TSLP, TSPEAR, TTR, TUB, TUFT1, TULP1, TULP2, TULP3, TWSG1, TXN, TXNDC16, UCMA, UCN, UCN2, UCN3, ULBP2, UTS2, UTS2B, VASH1, VASH2, VASN, VCAM1, VCAN, VEGFB
VEGFC, VEGFD, VGF, VIP, VIT, VMO1, VSTM1, VSTM2A, VSTM4, VTN, VWA1, VWA2, VWA3A, VWA5B1, VWA7, VWC2, VWC2L, VWCE, VWDE, VWF, WFDC1, WFDC10A, WFDC10B, WFDC11, WFDC12, WFDC13, WFDC2, WFDC3, WFDC5, WFDC6, WFDC8, WFDC9, WFIKKN1, WFIKKN2, WIF1, WNT1, WNT10A, WNT10B, WNT11, WNT16, WNT2, WNT2B, WNT3, WNT3A, WNT4, WNT5A, WNT5B, WNT6, WNT7A, WNT7B
WNT8A, WNT8B, WNT9A, WNT9B, XCL1, XCL2, XDH, XYLT1, XYLT2, YBX1, ZBED3, ZG16, ZG16B, ZNF22-AS1, ZPBP, ZPBP2